Relations of Homo sapiens LASP1 in PhosphoSitePlus, through Pathway Commons

LASP1 has its phosphorylation controlled by ABL1 [PMID 15138294, 16094384, 19718473, 20007894, 21403953, 21447384 and 5 more]; LYN [PMID 15138294, 16094384, 19718473, 20007894, 21403953, 21447384 and 5 more]; PRKACA [PMID 12571245, 17287340, 18088087, 18212344, 18669648, 19276368 and 32 more]; PRKG1 [PMID 12571245, 17287340, 18088087, 18212344, 18669648, 19276368 and 32 more]; PRKG2 [PMID 12571245, 17287340, 18088087, 18212344, 18669648, 19276368 and 32 more]; SRC [PMID 15138294, 16094384, 19718473, 20007894, 21403953, 21447384 and 5 more].